Glycogen Degradation

ModelSEED biochemistry holds 20 reactions in this class.

Broader classes: Polysaccharide Degradation; Polymeric Compound Degradation; Carbohydrate Degradation; Degradation/Utilization/Assimilation

Pathways whose reactions all fall in this class (3):
- glycogen degradation I (10 reactions)
- glycogen degradation II (9 reactions)
- glycogen degradation III (via anhydrofructose) (5 reactions)